Reaction: dTDP + C1'-C9-Glycosylated UWM6 + 3 H(+) = dTDP-D-olivose + UWM6
Mass and charge balanced.

The same reaction in each source database:
- KEGG: UWM6 + dTDP-D-olivose <=> C1'-C9-Glycosylated UWM6 + dTDP
- ModelSEED: dTDP-D-olivose + UWM6 = dTDP + C1'-C9-Glycosylated UWM6

Names: dTDP-D-olivose:UWM6 9-C-beta-D-olivosyltransferase; R09345
EC numbers: 2.4.1.-
Source identifiers: KEGG R09345, ModelSEED rxn16186
MetaNetX MNXR112775
